Curated chemical-gene interactions, Comparative Toxicogenomics Database
Organism: Homo sapiens

Interactions in context:
- the compound inhibits the reaction [3-(2-hydroxy-4-(1,1-dimethylheptyl)phenyl)-4-(3-hydroxypropyl)cyclohexanol binds to and results in increased activity of CNR1 protein] (PMID 27429655)
- the compound inhibits the reaction [[3-(2-hydroxy-4-(1,1-dimethylheptyl)phenyl)-4-(3-hydroxypropyl)cyclohexanol binds to and results in increased activity of CNR1 protein] inhibits the reaction [Colforsin results in increased chemical synthesis of Cyclic AMP]] (PMID 27429655)
- the compound inhibits the reaction [3-(2-hydroxy-4-(1,1-dimethylheptyl)phenyl)-4-(3-hydroxypropyl)cyclohexanol binds to CNR1 protein] (PMID 28597570)
- the compound binds to and results in increased activity of CNR2 protein (PMID 27194477)
- the compound inhibits the reaction [3-(2-hydroxy-4-(1,1-dimethylheptyl)phenyl)-4-(3-hydroxypropyl)cyclohexanol binds to and results in increased activity of CNR2 protein] (PMID 27429655)
- the compound inhibits the reaction [[3-(2-hydroxy-4-(1,1-dimethylheptyl)phenyl)-4-(3-hydroxypropyl)cyclohexanol binds to and results in increased activity of CNR2 protein] inhibits the reaction [Colforsin results in increased chemical synthesis of Cyclic AMP]] (PMID 27429655)
- the compound inhibits the reaction [3-(2-hydroxy-4-(1,1-dimethylheptyl)phenyl)-4-(3-hydroxypropyl)cyclohexanol binds to CNR2 protein] (PMID 28597570)
- the compound inhibits the reaction [lysophosphatidylinositol binds to and results in increased activity of GPR55 protein] (PMID 27429655)

Effects on cell and tissue processes:
- the compound results in increased apoptotic process, in Spleen, Cell Line (PMID 32050487)
- [the compound binds to and results in increased activity of CNR2 protein] which results in increased desensitization of G protein-coupled receptor signaling pathway by arrestin, in CHO Cells (PMID 27194477)
- the compound inhibits the reaction [[lysophosphatidylinositol binds to and results in increased activity of GPR55 protein] which results in increased desensitization of G protein-coupled receptor signaling pathway by arrestin], in CHO Cells (PMID 27429655)
- the compound results in increased micronucleus organization, in Spleen, Cell Line (PMID 32050487)

Compound: N-(adamantan-1-yl)-1-(5-fluoropentyl)-1H-indole-3-carboxamide (MeSH C000603149)
